Polypeptide chain elongation in Lachnospira eligens (strain ATCC 27750 / DSM 3376 / VPI C15-48 / C15-B4) (Eubacterium eligens)

Class: Protein biosynthesis

Member: Elongation factor P, gene efp (EUBELI_01324), UniProt C4Z157
  Location: Cytoplasm
  Function: Involved in peptide bond synthesis. Stimulates efficient translation and peptide-bond synthesis on native or reconstituted 70S ribosomes in vitro. Probably functions indirectly by altering the affinity of the ribosome for aminoacyl-tRNA, thus increasing their reactivity as acceptors for peptidyl transferase.
  Evidence for the pathway: by sequence model
